# RPGR
Organism: Homo sapiens

Complexes listed under this subunit:
- RPGR x4 [PDB; PDB:4jhn]
- RPGR, RPGRIP1 [PDB; PDB:4qam]